hsa-let-7c-5p
Homo sapiens, miRTarBase

Content: experimentally tested microRNA to target interactions; genes are those of the organism named

Repressed targets with strong evidence (31):
- AGO1 (argonaute RISC component 1): Immunohistochemistry, Immunoprecipitaion, Luciferase reporter assay, Northern blot, qRT-PCR, Western blot (site gaaggcagaacgctgttacctca); PMID 23426184
- BCL2L1 (BCL2 like 1): Luciferase reporter assay, qRT-PCR, Western blot (site AGCCCCAGGGUCUUCCCUACCUCA); Luciferase reporter assay, qRT-PCR, Western blot (site agccccagggucuucccuaccuca, agccccagggucuucccuacguca); PMID 20347499, 22917031
- CASP3 (caspase 3): Luciferase reporter assay, qRT-PCR, Western blot; PMID 25934573
- CCND1 (cyclin D1): PAR-CLIP, luciferasereporterassay, westernblotting, qrt-pcr; PMID 33982124
- CDC25A (cell division cycle 25A): Immunohistochemistry, Luciferase reporter assay, qRT-PCR, Western blot (site CUACCUC); PMID 25909324
- CEBPB (CCAAT enhancer binding protein beta): Luciferase reporter assay; PMID 23667114
- COPS6 (COP9 signalosome subunit 6): Western blot; PMID 21530537
- COPS8 (COP9 signalosome subunit 8): Western blot; PMID 21530537
- CORO1C (coronin 1C): Luciferase reporter assay, Western blotting, Immunoprecipitaion (IP), Immunohistochemistry (IHC), RNA-seq, qRT-PCR; PMID 32487167
- GPS1 (G protein pathway suppressor 1): Western blot; PMID 21530537
- HMGA2 (high mobility group AT-hook 2): qRT-PCR, Western blot, Luciferase reporter assay; Microarray, Northern blot, qRT-PCR, Western blot; Luciferase reporter assay, qRT-PCR, Western blot; Immunocytochemistry, Immunofluorescence, Luciferase reporter assay, qRT-PCR, Western blot; qRT-PCR, Western blot, Microarray, Northern blot, Luciferase reporter assay, Immunocytochemistry, Immunofluorescence, Other, CLASH, PAR-CLIP, HITS-CLIP; PMID 17600087, 17243163, 18403645, 21224353, 20144549
- HSPA4 (heat shock protein family A (Hsp70) member 4): Luciferase reporter assay (site GGAAGUUUCAAUAAUCUACCUCG, GGAAGUUUGCAUAAUGAUCAGCG); PMID 26923191
- IGF1R (insulin like growth factor 1 receptor): Luciferase reporter assay, qRT-PCR, Western blot; PMID 23503464
- IL10 (interleukin 10): Luciferase reporter assay, qRT-PCR (site AUUUAUUACCUCUG ACCUCAA, AUUUAUUACCUCUG AGGUCAA); PMID 22835429
- IL6 (interleukin 6): Luciferase reporter assay, qRT-PCR, ELISA (site UGGAAAGTGTAGGCTTACCTCAAATGGCT); Luciferase reporter assay, qRT-PCR, ELISA, westernblotting, microarray; Luciferase reporter assay (site GAAAGUGUAGGC-----UUACCUCA); PMID 23977098, 31915680, 34198264, 34967707
- ITGB3 (integrin subunit beta 3): Immunocytochemistry, Luciferase reporter assay, qRT-PCR, Western blot (site GCAGGUGUUCUUCAUUACCUCAG,  GCAGGUGUUCUUCAUGCUUGUAG); PMID 23981581
- MAP4K3 (mitogen-activated protein kinase kinase kinase kinase 3): Immunocytochemistry, Luciferase reporter assay, qRT-PCR, Western blot (site AAAUAAUUUAGUUACUACCUCA,  AAAUAAUUUAGUGCAGCAAGAC); Luciferase reporter assay, qRT-PCR, Western blot (site aauaAUUUAGUAAGAUGGTGa, aauaAUUUUAGUUACUACCUCa); PMID 23981581, 28099144
- MTOR (mechanistic target of rapamycin kinase): Luciferase reporter assay; PMID 25311506
- MYC (MYC proto-oncogene, bHLH transcription factor): Luciferase reporter assay, Northern blot, Western blot (site AGCCAUAAUGUAAACUGCCUCA, AGCCAUAAUGUAAACUGCCCCA); PMID 17877811
- NRAS (NRAS proto-oncogene, GTPase): Microarray, Northern blot, qRT-PCR, Western blot; PMID 15766527
- NUMB (NUMB endocytic adaptor protein): Immunofluorescence, Luciferase reporter assay, qRT-PCR, Western blot (site GAGAAGAUGCGCAGUUACCUCAU, GAGAAGAUGCGCAGUCAUUUCAU); PMID 27521217
- PBX2 (PBX homeobox 2): Luciferase reporter assay, qRT-PCR, Western blot; PMID 22964640
- PBX3 (PBX homeobox 3): 3'LIFE, luciferasereporterassay, westernblotting, rna-seq; PMID 32487167
- RICTOR (RPTOR independent companion of MTOR complex 2): Luciferase reporter assay; PMID 25311506
- SNHG16 (small nucleolar RNA host gene 16): Luciferase reporter assay, Western blotting, qRT-PCR; PMID 32059338
- STAT3 (signal transducer and activator of transcription 3): Luciferase reporter assay; PMID 26851791
- TGFBR1 (transforming growth factor beta receptor 1): qRT-PCR, Luciferase reporter assay, Western blot; PMID 19841744
- TNFRSF10B (TNF receptor superfamily member 10b): qRT-PCR, Western blot; PMID 24120475
- TRIB2 (tribbles pseudokinase 2): Flow, GFP reporter assay, qRT-PCR, Western blot (site 5'UAUUUGUGUUCCCAGUACCUCAC3'); PMID 23850892
- TRIM71 (tripartite motif containing 71): Luciferase reporter assay, Reporter assay;Other (site ACAACAUUGCUUAAGUCCUACCUCA, GAAGUGAUAAUUUCUAUCUACCUCA); PMID 17890240
- WNT9A (Wnt family member 9A): ELISA, Immunofluorescence, Immunoprecipitaion (IP), Luciferase reporter assay, qRT-PCR, Western blotting (site GTGCAATGATTTCTCTACCTCAT); PMID 33982124

Tested and not found to be a functional target (2):
- DICER1 (dicer 1, ribonuclease III): Western blot, Northern blot; PMID 18700235
- MPL (MPL proto-oncogene, thrombopoietin receptor): Luciferase reporter assay; PMID 20445018

Weak evidence from 3'LIFE, PMID 25074381 (35):
ARID3A BCCIP CNNM2 CREM CRK DLX4 DNMT1 E2F5 EN2 ETNK2 EZH2 GPRASP3 HES5 HHAT HOXD1 HSF1 ID1 MAF1 MICB MYCL NRM OLFM4 RARB RFX6 RHOB
RHOV RNF7 SETDB1 SMAD6 SPDEF SREBF1 STAT2 TTF1 USF2 XBP1

Weak evidence from CLASH, PMID 23622248 (148):
TLNRD1 EYA3 ZNF526 RPL3 CHST6 ITGA10 HUWE1 PPP2R5E INTS14 QKI SRCAP EIF3C CEP170B MT-ND2 SNUPN GORASP2 RAMAC MT-ND1 TAF5L SLC25A1 NUDT21 ACTB BRD2 RAB34 METAP2
RYR2 SLK KRTAP19-1 SH3D19 SLC10A3 FLNB GTF3C1 TAF5 GARS1 GATAD2B MEF2C UBA52 EWSR1 R3HDM2 C5orf24 MYO9A SMARCC1 LDHA CDC42BPA PRRC2A FOXO3 PSMB2 PSMG2 LAMTOR1 TMEM184B
JARID2 DUSP7 TRRAP DHX9 IPO7 MT-ND5 GSK3A COPS3 ATP2A2 CBL ANKRD17 CCNF SLC35A4 CCNG1 DNAJC6 TAFAZZIN ZNF614 MT-CO1 SKIC8 FZD8 NME4 PCF11 CACHD1 MT-CO2 TUT1
SF3B4 SLC12A2 IP6K1 RPS4Y1 IRF2BP2 CSTF2T MKRN1 KIF1B PAK4 CCNC AIDA BPTF MT-ATP6 RALGAPA2 CACNG8 RPS13 PRAF2 DNAJC16 RAB5B DELE1 ZNF581 ACTN4 SAFB WBP11 DOT1L
CHD1 BCOR C9orf40 NPTX1 LTA4H SBDS RAB10 PEX6 BSDC1 ACVR1B CBX6 ARMC8 CSNK2A1 DCAF7 METTL25 PTGES2 CCNB2 PPAN-P2RY11 FANCI SMARCD1 DCTN5 MT-CO3 POFUT3 SUPT16H FKBP10
PTK2 RPS24 SIRT1 CNOT3 DDX18 MBTPS1 NUP58 BAZ1B WDR3 SNW1 MT-ND4L PRPF8 NOTCH2 EIF3A RAPGEFL1 TMEM165 LECT2 PCGF3 PTP4A2 MT-ND4 RFWD3 ARL6IP1 RPL18A

Weak evidence from HITS-CLIP, PMID 19536157 (2):
PAFAH2 NAP1L1

Weak evidence from HITS-CLIP, PMID 23313552 (16):
ADH5 AMD1 ATXN2 CHTOP CTPS1 DNAJC28 EDEM3 FPR1 IPO9 KIAA1328 NHLRC2 POLR3D PRSS22 ZNF417 ZNF443 ZNF799

Weak evidence from HITS-CLIP, PMID 23706177 (22):
ARL8B, BRI3BP, CDKAL1, COX6B1, CPA4, DNAH9, DTX3L, EIF4A3, INTS7, ITGA3, MTX3, PHACTR4, PRIM2, RAB19, RFC2, SAR1A, SLC19A3, SLC38A7, ZFAND4, ZNF578, ZNF584, ZNF738

Weak evidence from HITS-CLIP, PMID 23824327 (3):
- FMO4 (flavin containing dimethylaniline monoxygenase 4)
- RWDD1 (RWD domain containing 1)
- ZNF556 (zinc finger protein 556)

Weak evidence from PAR-CLIP, PMID 20371350 (15):
ABHD17C, BACH1, C1orf21, CALU, E2F6, EMILIN2, GNG5, GOLGA4, PARP16, PEG10, SURF4, TGOLN2, THYN1, VCF1, ZBTB37

Weak evidence from PAR-CLIP, PMID 21572407 (50):
- CDKN1A (cyclin dependent kinase inhibitor 1A)
- ZNF264 (zinc finger protein 264)
- USP38 (ubiquitin specific peptidase 38)
- BEND4 (BEN domain containing 4)
- TXLNG (taxilin gamma)
- IGF2BP1 (insulin like growth factor 2 mRNA binding protein 1)
- FBXL20 (F-box and leucine rich repeat protein 20)
- DUSP1 (dual specificity phosphatase 1)
- ACTA1 (actin alpha 1, skeletal muscle)
- PLEKHA3 (pleckstrin homology domain containing A3)
- RAD18 (RAD18 E3 ubiquitin protein ligase)
- ZNF460 (zinc finger protein 460)
- COLEC12 (collectin subfamily member 12)
- NAA30 (N-alpha-acetyltransferase 30, NatC catalytic subunit)
- PRORP (protein only RNase P catalytic subunit)
- ARIH1 (ariadne RBR E3 ubiquitin protein ligase 1)
- TXLNA (taxilin alpha)
- ECHDC1 (ethylmalonyl-CoA decarboxylase 1)
- SALL3 (spalt like transcription factor 3)
- CCNT2 (cyclin T2)
- TGFBR3 (transforming growth factor beta receptor 3)
- ASPNAT (aspartate N-acetyltransferase)
- MSI2 (musashi RNA binding protein 2)
- MAPK6 (mitogen-activated protein kinase 6)
- SLC16A9 (solute carrier family 16 member 9)
- UBXN2B (UBX domain protein 2B)
- HASPIN (histone H3 associated protein kinase)
- RBM12B (RNA binding motif protein 12B)
- AKAP8 (A-kinase anchoring protein 8)
- PGRMC1 (progesterone receptor membrane component 1)
- LRIG3 (leucine rich repeats and immunoglobulin like domains 3)
- EPHA4 (EPH receptor A4)
- FAM222B (family with sequence similarity 222 member B)
- C19orf47 (chromosome 19 open reading frame 47)
- MCF2L2 (MCF.2 cell line derived transforming sequence-like 2)
- DNAL1 (dynein axonemal light chain 1)
- PM20D2 (peptidase M20 domain containing 2)
- SUOX (sulfite oxidase)
- MXD1 (MAX dimerization protein 1)
- RRM2 (ribonucleotide reductase regulatory subunit M2)
- ZNF611 (zinc finger protein 611)
- HAND1 (heart and neural crest derivatives expressed 1)
- PDZD8 (PDZ domain containing 8)
- ADIPOR2 (adiponectin receptor 2)
- CDV3 (CDV3 homolog)
- IGF2BP3 (insulin like growth factor 2 mRNA binding protein 3)
- PMPCA (peptidase, mitochondrial processing subunit alpha)
- ZNF200 (zinc finger protein 200)
- PEX11B (peroxisomal biogenesis factor 11 beta)
- CBX5 (chromobox 5)

Weak evidence from PAR-CLIP, PMID 22012620 (5):
- RRAD (RRAD, Ras related glycolysis inhibitor and calcium channel regulator)
- SOD2 (superoxide dismutase 2)
- LEFTY1 (left-right determination factor 1)
- OPRL1 (opioid related nociceptin receptor 1)
- WASL (WASP like actin nucleation promoting factor)

Weak evidence from PAR-CLIP, PMID 22100165 (6):
- ATP6V1G1 (ATPase H+ transporting V1 subunit G1)
- KIF27 (kinesin family member 27)
- ANKRD46 (ankyrin repeat domain 46)
- ZNF774 (zinc finger protein 774)
- COXFA4P1 (COXFA4 pseudogene 1)
- FMNL3 (formin like 3)

Weak evidence from PAR-CLIP, PMID 22291592 (4):
TBC1D19, PLEKHO1, SNX17, SLC12A7

Weak evidence from PAR-CLIP, PMID 23446348 (28):
- TSLIG1 (tRNA splicing ligase complex subunit 1)
- RDX (radixin)
- FIGN (fidgetin, microtubule severing factor)
- YOD1 (YOD1 deubiquitinase)
- SMC1A (structural maintenance of chromosomes 1A)
- NUP155 (nucleoporin 155)
- IGDCC4 (immunoglobulin superfamily DCC subclass member 4)
- ARID3B (AT-rich interaction domain 3B)
- FBXW2 (F-box and WD repeat domain containing 2)
- ZNF644 (zinc finger protein 644)
- ESPL1 (extra spindle pole bodies like 1, separase)
- DIABLO (diablo IAP-binding mitochondrial protein)
- C1orf210 (chromosome 1 open reading frame 210)
- DNA2 (DNA replication helicase/nuclease 2)
- ZNF566 (zinc finger protein 566)
- FZD9 (frizzled class receptor 9)
- NCKIPSD (NCK interacting protein with SH3 domain)
- CD59 (CD59 molecule (CD59 blood group))
- DVL3 (dishevelled segment polarity protein 3)
- AK4 (adenylate kinase 4)
- COIL (coilin)
- PPP2R2A (protein phosphatase 2 regulatory subunit Balpha)
- FERRY3 (FERRY endosomal RAB5 effector complex subunit 3)
- ZCCHC3 (zinc finger CCHC-type containing 3)
- TRMO (tRNA methyltransferase O)
- IKZF3 (IKAROS family zinc finger 3)
- STK4 (serine/threonine kinase 4)
- ONECUT2 (one cut homeobox 2)

Weak evidence from PAR-CLIP, PMID 23592263 (88):
- BZW1 (basic leucine zipper and W2 domains 1)
- NOA1 (nitric oxide associated 1)
- YAE1 (YAE1 maturation factor of ABCE1)
- NOM1 (nucleolar protein with MIF4G domain 1)
- CEP120 (centrosomal protein 120)
- LRRC20 (leucine rich repeat containing 20)
- MIEF1 (mitochondrial elongation factor 1)
- ZC3HAV1L (ZC3HAV1 like)
- KLHDC8B (kelch domain containing 8B)
- ZNF28 (zinc finger protein 28)
- RABL2A (RAB, member of RAS oncogene family like 2A)
- RRM1 (ribonucleotide reductase catalytic subunit M1)
- IFNLR1 (interferon lambda receptor 1)
- NR6A1 (nuclear receptor subfamily 6 group A member 1)
- SLC11A2 (solute carrier family 11 member 2)
- PLAGL2 (PLAG1 like zinc finger 2)
- NAA20 (N-alpha-acetyltransferase 20, NatB catalytic subunit)
- EIF4G2 (eukaryotic translation initiation factor 4 gamma 2)
- FNDC3A (fibronectin type III domain containing 3A)
- MLLT10 (MLLT10 histone lysine methyltransferase DOT1L cofactor)
- TMED5 (transmembrane p24 trafficking protein 5)
- ATP6V1F (ATPase H+ transporting V1 subunit F)
- MAP2K7 (mitogen-activated protein kinase kinase 7)
- ICOSLG (inducible T cell costimulator ligand)
- TSC22D2 (TSC22 domain family member 2)
- VCL (vinculin)
- C1RL (complement C1r subcomponent like)
- CRY2 (cryptochrome circadian regulator 2)
- RAB40C (RAB40C, member RAS oncogene family)
- ATG12 (autophagy related 12)
- KIAA0930 (KIAA0930)
- HERPUD1 (homocysteine inducible ER protein with ubiquitin like domain 1)
- AREL1 (apoptosis resistant E3 ubiquitin protein ligase 1)
- ABT1 (activator of basal transcription 1)
- LYN (LYN proto-oncogene, Src family tyrosine kinase)
- QDPR (quinoid dihydropteridine reductase)
- SYNJ2BP (synaptojanin 2 binding protein)
- AHCYL2 (adenosylhomocysteinase like 2)
- OPA3 (outer mitochondrial membrane lipid metabolism regulator OPA3)
- PMAIP1 (phorbol-12-myristate-13-acetate-induced protein 1)
- ATXN7L3 (ataxin 7 like 3)
- RHD (Rh blood group D antigen)
- HMGA1 (high mobility group AT-hook 1)
- NUCB2 (nucleobindin 2)
- PDP2 (pyruvate dehydrogenase phosphatase catalytic subunit 2)
- MTUS1 (microtubule associated scaffold protein 1)
- ZNF8 (zinc finger protein 8)
- ATXN7L3B (ataxin 7 like 3B)
- MEIS3P1 (Meis homeobox 3 pseudogene 1)
- SOCS1 (suppressor of cytokine signaling 1)
- KREMEN1 (kringle containing transmembrane protein 1)
- AP1S1 (adaptor related protein complex 1 subunit sigma 1)
- MDM4 (MDM4 regulator of p53)
- GLO1 (glyoxalase I)
- AHR (aryl hydrocarbon receptor)
- THEM6 (thioesterase superfamily member 6)
- SLC20A1 (solute carrier family 20 member 1)
- RNF144B (ring finger protein 144B)
- OTULINL (OTU deubiquitinase with linear linkage specificity like)
- NKAPD1 (NKAP domain containing 1)
- RIMOC1 (RAB7A interacting MON1-CCZ1 complex subunit 1)
- TNFSF9 (TNF superfamily member 9)
- YWHAZ (tyrosine 3-monooxygenase/tryptophan 5-monooxygenase activation protein zeta)
- POLR2D (RNA polymerase II subunit D)
- PPP1R15B (protein phosphatase 1 regulatory subunit 15B)
- GABPB1 (GA binding protein transcription factor subunit beta 1)
- ACOT9 (acyl-CoA thioesterase 9)
- RABL2B (RAB, member of RAS oncogene family like 2B)
- COL8A1 (collagen type VIII alpha 1 chain)
- TUBB2A (tubulin beta 2A class IIa)
- TMTC3 (transmembrane O-mannosyltransferase targeting cadherins 3)
- PLXND1 (plexin D1)
- MRPL12 (mitochondrial ribosomal protein L12)
- EDN1 (endothelin 1)
- KCTD21 (potassium channel tetramerization domain containing 21)
- ZBTB5 (zinc finger and BTB domain containing 5)
- C19orf53 (chromosome 19 open reading frame 53)
- H2BC12 (H2B clustered histone 12)
- DISC1 (DISC1 scaffold protein)
- LIMD2 (LIM domain containing 2)
- SACK1G (scaffolding CK1 anchoring protein G)
- ATG9A (autophagy related 9A)
- FAM43A (family with sequence similarity 43 member A)
- ZNF587 (zinc finger protein 587)
- EFHD2 (EF-hand domain family member D2)
- GRPEL2 (GrpE like 2, mitochondrial)
- PGM2L1 (phosphoglucomutase 2 like 1)
- FXN (frataxin)

Weak evidence from PAR-CLIP, PMID 24398324 (28):
- ACER2 (alkaline ceramidase 2)
- CELF1 (CUGBP Elav-like family member 1)
- CEP135 (centrosomal protein 135)
- CLDN12 (claudin 12)
- GGA3 (golgi associated, gamma adaptin ear containing, ARF binding protein 3)
- H2BC5 (H2B clustered histone 5)
- KMT2D (lysine methyltransferase 2D)
- KPNA5 (karyopherin subunit alpha 5)
- MBD2 (methyl-CpG binding domain protein 2)
- MFSD8 (major facilitator superfamily domain containing 8)
- NCOA3 (nuclear receptor coactivator 3)
- NHLRC3 (NHL repeat containing 3)
- NSD1 (nuclear receptor binding SET domain protein 1)
- PDE12 (phosphodiesterase 12)
- PLCG2 (phospholipase C gamma 2)
- RAB11FIP4 (RAB11 family interacting protein 4)
- RBFOX2 (RNA binding fox-1 homolog 2)
- RNF44 (ring finger protein 44)
- RNFT1 (ring finger protein, transmembrane 1)
- SDR42E1 (short chain dehydrogenase/reductase family 42E, member 1)
- SEMA4C (semaphorin 4C)
- SLC10A7 (solute carrier family 10 member 7)
- SLC5A6 (solute carrier family 5 member 6)
- SMARCAD1 (SNF2 related chromatin remodeling ATPase with DExD box 1)
- SMCR8 (SMCR8-C9orf72 complex subunit)
- STRN (striatin)
- SUMO1 (small ubiquitin like modifier 1)
- THBS1 (thrombospondin 1)

Weak evidence from PAR-CLIP, PMID 26701625 (26):
PLD3, MEF2D, MIDN, GATM, MARCKSL1, TRAPPC10, TOMM40L, POLL, MARS2, CXCL8, RHBDF2, MYO18A, ERO1A, CRX, POTEM, KIAA1143, DYRK3, ZNF609, SYT1, PDLIM5, GPAT4, FNDC9, POTEG, SOCS7, CASTOR2,
TUBB4A

Weak evidence from PAR-CLIP, PMID 27292025 (10):
AQP6, IL6R, MAGEA12, MAGEA3, MAGEA6, PDGFB, PRR5-ARHGAP8, STX3, TMED4, USP47
